An enzyme

The enzyme described above: Transferred to 4.98.1.1
EC 4.99.1.1
Class: Lyases > Other lyases > Sole sub-subclass for lyases that do not belong in the other subclasses

Comment:
* Transferred entry: protoporphyrin ferrochelatase, now classified as EC 4.98.1.1, protoporphyrin ferrochelatase

History:
* EC 4.99.1.1 created 1965, modified 2016, deleted 2021
